EC 2.1.1.158: 7-methylxanthosine synthase (BRENDA)
Reaction: S-adenosyl-L-methionine + Xanthosine = S-adenosyl-L-homocysteine + 7-methylxanthosine
Class: Transferases > Transferring one-carbon groups > Methyltransferases
Synonyms: 7-methylxanthine 3-N-methyltransferase, 7-methylxanthine synthase, 7-methylxanthosine synthase, 7-methylxanthosine synthase 1, 7-N-methyltransferase, 7NMT, CmXRS1, N-methyltransferase, SAM:xanthosine 7-N-methyltransferase, xanthosine methyltransferase, xanthosine-N7-methyltransferase, xanthosine:S-adenosyl-L-methionine methyltransferase, XMT, XMT1, XRS1
KEGG pathways: Biosynthesis of secondary metabolites; Caffeine metabolism
MetaCyc pathways: caffeine biosynthesis I; caffeine biosynthesis II (via paraxanthine); theobromine biosynthesis I

Protein:
- Camellia sinensis, Coffea arabica, Coffea canephora, Coffea sp. [Koshiishi 2001, Moisyadi 1998, Negishi 1985, Waldhauser 1997, Ogita 2004, Kodama 2008, Deng 2008, Mizuno 2010]
- gene CmXRS1; Coffea canephora [Koshiro 2006]
- XMT1 (A4GE69); Coffea canephora [Qian 2016, Kumar 2015]
- XMT1 (A4GE69) (XMT1; var. Robusta); Coffea canephora [McCarthy 2007a]
- XMT1 (A4GE69) (robusta); Coffea canephora [McCarthy 2007c]
- XMT1 (A4GE69) (var. Robusta); Coffea canephora [McCarthy 2007b]
- XMT1 (Q9AVK0) (cv. Mokka, gene CmXRS1); Coffea arabica [Koshiro 2006]
- XMT1 (Q9AVK0) (gene CaMTL3, enzyme XMT1; var. caturra, two different N-methyltransferases XMT and MXMT); Coffea arabica [Ogawa 2001]
- XMT1 (Q9AVK0) (gene CaXMT1, enzyme XMT1; var. caturra); Coffea arabica [Ogita 2004]
- XMT1 (Q9AVK0) (gene CtCS1 or CaXMT1 or CmXRS1); Coffea arabica [Mizuno 2003]
- XMT1 (Q9AVK0) (isozyme XMT1; isozyme XMT1); Coffea arabica [Uefuji 2005, Uefuji 2003]

Reaction and mechanism:
- S-adenosyl-L-methionine + xanthosine = S-adenosyl-L-homocysteine + 7-methylxanthosine (a catalytic residue is Gln161, cosubstrate and substrate binding site structures involving the Ser316 for xanthosine recognition, overview); Coffea canephora [McCarthy 2007b]

Natural substrates and products:
- enzyme expression and activity during caffeine biosynthesis in fruits, overview; Coffea canephora, Coffea arabica, Coffea canephora CCS1 [Koshiro 2006]
- S-adenosyl-L-methionine + xanthosine -> S-adenosyl-L-homocysteine + 7-methylxanthosine; Coffea arabica, Coffea sp. [Mizuno 2003, Mizuno 2010]
- S-adenosyl-L-methionine + xanthosine -> S-adenosyl-L-homocysteine + 7-methylxanthosine (first step in caffeine biosynthesis pathway from xanthosine); Coffea arabica [Waldhauser 1997]
- S-adenosyl-L-methionine + xanthosine -> S-adenosyl-L-homocysteine + 7-methylxanthosine (step of the caffeine biosynthesis, caffeine accumulation in seeds); Coffea canephora, Coffea arabica, Coffea canephora CCS1 [Koshiro 2006]
- S-adenosyl-L-methionine + xanthosine -> S-adenosyl-L-homocysteine + 7-methylxanthosine (the enzyme is part of a caffeine biosynthetic pathway which includes a recycling of adenosine released from S-adenosyl-L-methionine in form of xanthosine monophosphate, overview); Camellia sinensis [Koshiishi 2001]
- S-adenosyl-L-methionine + xanthosine => S-adenosyl-L-homocysteine + 7-methylxanthosine; Coffea canephora, Coffea arabica [McCarthy 2007a, Uefuji 2005, Uefuji 2003, McCarthy 2007b]
- S-adenosyl-L-methionine + xanthosine => S-adenosyl-L-homocysteine + 7-methylxanthosine (first step in caffeine biosynthesis); Coffea arabica [Moisyadi 1998]
- S-adenosyl-L-methionine + xanthosine => S-adenosyl-L-homocysteine + 7-methylxanthosine (first step in caffeine biosynthesis pathway from xanthosine); Coffea arabica [Ogawa 2001]
- S-adenosyl-L-methionine + xanthosine => S-adenosyl-L-homocysteine + 7-methylxanthosine (in vivo feeding experiments with radio-labeled substrate, product determination, overview); Coffea arabica [Negishi 1985]
- S-adenosyl-L-methionine + xanthosine; comment, then products: first step in caffeine biosynthesis pathway from xanthosine, reduction of the second enzyme of the pathway, 7-methylxanthine methyltransferase, EC 2.1.1.159, leads to reduced XMT1 expression S-adenosyl-L-homocysteine + 7-methylxanthosine; Coffea canephora, Coffea arabica [Ogita 2004]

Substrates and products:
- 7-methylxanthosine synthase shows the most critical substrate specifi city of the three types of N-methyltransferases in Coffea species; Coffea sp. [Mizuno 2010]
- both xanthosine and its monoanionic form with N3 deprotonated are used as the substrates for the methylation. While the methyl group can be transferred to the monoanionic form of xanthosine with a reasonable free energy barrier (about 17 kcal/mol), this is not the case for the neutral xanthosine (barrier is about 31 kcal/mol). The hydrogen bonding and hydrophobic interactions involving the monoanionic form closely represent the corresponding interactions in the crystal structure, which seems not to be the case for the reactant complex involving the neutral xanthosine; Coffea canephora [Qian 2016]
- substrate specificity of the recombinant His-tagged enzyme, no activity with xanthosine 5'-phosphate, theobromine, or 7-methylxanthosine; Coffea arabica [Mizuno 2003]
- S-adenosyl-L-methionine + xanthosine -> S-adenosyl-L-homocysteine + 7-methylxanthosine; Camellia sinensis, Coffea arabica, Coffea canephora, Coffea canephora CCS1 [Koshiishi 2001, Waldhauser 1997, Koshiro 2006, Qian 2016]
- S-adenosyl-L-methionine + xanthosine -> S-adenosyl-L-homocysteine + 7-methylxanthosine (the enzyme is specific for xanthosine); Coffea arabica [Mizuno 2003]
- S-adenosyl-L-methionine + xanthosine => S-adenosyl-L-homocysteine + 7-methylxanthosine; Coffea arabica, Coffea canephora [Negishi 1985, Ogawa 2001, Ogita 2004]
- S-adenosyl-L-methionine + xanthosine => S-adenosyl-L-homocysteine + 7-methylxanthosine (specific methylation at N-7 position); Coffea arabica [Moisyadi 1998]
- S-adenosyl-L-methionine + xanthosine first step in caffeine biosynthesis pathway from xanthosine, reduction of the second enzyme of the pathway, 7-methylxanthine methyltransferase, EC 2.1.1.159, leads to reduced XMT1 expression; products: S-adenosyl-L-homocysteine + 7-methylxanthosine; Coffea canephora, Coffea arabica [Ogita 2004]

Cofactors:
- S-adenosyl-L-methionine; Coffea sp. [Mizuno 2010]

Metals and ions:
- Mg2+; Coffea arabica, Coffea canephora [Waldhauser 1997, McCarthy 2007b]
- Mg2+ (required); Coffea sp. [Mizuno 2010]

KM:
- 0.0737 mM for Xanthosine; Coffea arabica [Mizuno 2003]
- 0.078 mM for Xanthosine (recombinant XMT1); Coffea arabica [Uefuji 2003]

Specific activity:
- in vivo activities after feeding of radiolabeled L-methionine, activity profile of the enzyme in young, adult, and aged leaves, overview; Camellia sinensis [Koshiishi 2001]
- recombinant enzyme; Coffea arabica [Uefuji 2003]
- 0.32 µmol/min/mg (purified enzyme); Coffea arabica [Waldhauser 1997]

Function:
- metabolism (methylation of xanthosine by 7-methylxanthosine synthase is the most plausible rate-limiting step of caffeine biosynthesis, the supply of non-methylated purine precursors or availability of S-adenosyl-L-methionine are not the principal controlling factors of caffeine biosynthesis); Camellia sinensis [Deng 2008]
- metabolism (the enzyme catalyzes the first step in caffeine biosynthesis, pathway overview); Coffea sp. [Mizuno 2010]

Expression:
- expression is increased in presence of methyl jasmonate. 0.5 mM salicylic acid upregulates expression, but 0.05 mM does not (up-regulated); Coffea canephora [Kumar 2015]

Localisation:
- cytosol (co-localization of xanthosine methyltransferase, 7-methylxanthine methyltransferase, and 3,7-dimethylxanthine methyltransferase); Coffea arabica [Kodama 2008]

Source tissue:
- quantitative expression analysis; Coffea arabica [Mizuno 2003]
- callus; Coffea arabica [Negishi 1985]
- endosperm (developing); Coffea arabica [Mizuno 2003]
- flower bud; Coffea arabica [Mizuno 2003]
- flower bud (high expression); Coffea arabica [Uefuji 2003]
- fruit; Coffea arabica [Negishi 1985]
- fruit (high expression level in immature fruits, low expression in mature fruits); Coffea arabica [Uefuji 2003]
- fruit (immature, ripening, and mature, enzyme expression and activity during development, overview); Coffea canephora, Coffea arabica [Koshiro 2006]
- leaf; Coffea arabica [Negishi 1985]
- leaf (activity profile of the enzyme in young, adult, and aged leaves, high activity in young leaves); Camellia sinensis [Koshiishi 2001]
- leaf (very high expression in young leaves, moderate expression in expanded leaves); Coffea arabica [Uefuji 2003]
- leaf (young); Coffea arabica [Mizuno 2003, Waldhauser 1997]
- leaf (young and old leaves); Coffea arabica [Ogawa 2001]
- leaf young; Coffea canephora, Coffea arabica [Ogita 2004]
- method development for somatic embryogenesis, overview; Coffea canephora, Coffea arabica [Ogita 2004]
- pericarp; Coffea canephora, Coffea arabica [Koshiro 2006]
- perisperm; Coffea canephora, Coffea arabica [Koshiro 2006]
- root; Coffea arabica [Ogawa 2001]
- seed; Coffea canephora, Coffea arabica [Koshiro 2006]
- seedling derived from somatic embryogenesis; Coffea canephora, Coffea arabica [Ogita 2004]
- shoot; Coffea arabica [Negishi 1985]
- shoot tip; Coffea arabica [Negishi 1985]
- stem; Coffea arabica [Ogawa 2001]

Variants:
- construction of several enzyme mutants, overview. The mutants of CmXRS1, that have 3-N methylation activity and produce caffeine from paraxanthine as a substrate, need to have replacement of the glutamine residue by histidine at position 161 in the CmXRS1 sequence, i.e. a Q161H mutation, overview; Coffea sp. [Mizuno 2010]
- transgenic Nicotiana tabacum plant leaves expressing all three enzymes required for the biosynthesis of caffeine are no longer eaten by the tobacco cutworm caterpillars, Spodoptera litura, overview; Coffea arabica [Uefuji 2005]
- A23S (site-directed mutagenesis, the mutant exhibits no 3-N methylation activity like the wild-type, the mutant shows over 80% of wild-type 7-methylation activity); Coffea sp. [Mizuno 2010]
- A23S/L191P/H219R (site-directed mutagenesis, the mutant exhibits no 3-N methylation activity like the wild-type, the mutant shows over 80% of wild-type 7-methylation activity); Coffea sp. [Mizuno 2010]
- A23S/P104Q/H219R (site-directed mutagenesis, the mutant exhibits no 3-N methylation activity like the wild-type, the mutant shows over 80% of wild-type 7-methylation activity); Coffea sp. [Mizuno 2010]
- A23S/P104Q/Q161H/H219R (site-directed mutagenesis, the mutant exhibits 3-N methylation activity in contrast to the wild-type enzyme, the mutant shows 60% of wild-type 7-methylation activity); Coffea sp. [Mizuno 2010]
- A23S/P104Q/Q161H/L191P/H219R (site-directed mutagenesis, the mutant exhibits 3-N methylation activity in contrast to the wild-type enzyme, the mutant shows over 80% of wild-type 7-methylation activity); Coffea sp. [Mizuno 2010]
- A23S/Q161H/H219R (site-directed mutagenesis, the mutant exhibits 3-N methylation activity in contrast to the wild-type enzyme, the mutant shows over 80% of wild-type 7-methylation activity); Coffea sp. [Mizuno 2010]
- A23S/Q161H/L191P/H219R (site-directed mutagenesis, the mutant exhibits 3-N methylation activity in contrast to the wild-type enzyme, the mutant shows over 80% of wild-type 7-methylation activity); Coffea sp. [Mizuno 2010]
- H219R (site-directed mutagenesis, the mutant exhibits no 3-N methylation activity like the wild-type, the mutant shows over 80% of wild-type 7-methylation activity); Coffea sp. [Mizuno 2010]
- L191P (site-directed mutagenesis, the mutant exhibits no 3-N methylation activity like the wild-type, the mutant shows over 80% of wild-type 7-methylation activity); Coffea sp. [Mizuno 2010]
- P104Q (site-directed mutagenesis, the mutant exhibits no 3-N methylation activity like the wild-type, the mutant shows over 80% of wild-type 7-methylation activity); Coffea sp. [Mizuno 2010]
- P104Q/L191P (site-directed mutagenesis, the mutant exhibits no 3-N methylation activity like the wild-type, the mutant shows over 80% of wild-type 7-methylation activity); Coffea sp. [Mizuno 2010]
- P104Q/Q161H (site-directed mutagenesis, the mutant exhibits 3-N methylation activity in contrast to the wild-type enzyme, the mutant shows over 80% of wild-type 7-methylation activity); Coffea sp. [Mizuno 2010]
- P104Q/Q161H/L191P (site-directed mutagenesis, the mutant exhibits 3-N methylation activity in contrast to the wild-type enzyme, the mutant shows over 80% of wild-type 7-methylation activity); Coffea sp. [Mizuno 2010]
- Q161H (site-directed mutagenesis, the mutant exhibits 3-N methylation activity in contrast to the wild-type enzyme, the mutant shows over 80% of wild-type 7-methylation activity); Coffea sp. [Mizuno 2010]
- Q161H/L191P (site-directed mutagenesis, the mutant exhibits 3-N methylation activity in contrast to the wild-type enzyme, the mutant shows over 80% of wild-type 7-methylation activity); Coffea sp. [Mizuno 2010]
- reduction of the second enzyme of the pathway, 7-methylxanthine methyltransferase, EC 2.1.1.159, leads to reduced XMT1 expression; Coffea canephora, Coffea arabica [Ogita 2004]

Subunits:
- x * 37600, SDS-PAGE; Coffea arabica [Moisyadi 1998]
- dimer (2 * 40000, SDS-PAGE); Coffea arabica [Waldhauser 1997]
- dimer (2 * 41000, gel filtration); Coffea canephora [McCarthy 2007c]
- dimer (2 * 41800, recombinant isozyme XMT1, SDS-PAGE); Coffea arabica [Uefuji 2003]
- dimer (2 * 42000, about, sequence calculation); Coffea canephora [McCarthy 2007a]
- dimer (bimolecular fluorescence complementation. Enzymes xanthosine methyltransferase, 7-methylxanthine methyltransferase, and 3,7-dimethylxanthine methyltransferase each form a homo-dimer in cytosol. In addition, each enzyme also forms a hetero-dimer with each of the other two enzymes in cytosol); Coffea arabica [Kodama 2008]

Molecular weight:
- 37600 Da (x * 37600, SDS-PAGE); Coffea arabica [Moisyadi 1998]
- 40000 Da (2 * 40000, SDS-PAGE); Coffea arabica [Waldhauser 1997]
- 41000 Da (gel filtration); Coffea canephora [McCarthy 2007c]
- 41800 Da (2 * 41800, recombinant isozyme XMT1, SDS-PAGE); Coffea arabica [Uefuji 2003]
- 42000 Da (2 * 42000, about, sequence calculation); Coffea canephora [McCarthy 2007a]
- 42000 Da (SDS-PAGE); Coffea canephora [McCarthy 2007c]
- 67000 Da (about, gel filtration); Coffea arabica [Waldhauser 1997]
- 69000 Da (recombinant isozyme XMT1, gel filtration); Coffea arabica [Uefuji 2003]
- 80000 Da (about, recombinant enzyme, gel filtration); Coffea canephora [McCarthy 2007a]

pH optimum:
- 7.5 (assay at); Coffea arabica, Coffea sp. [Negishi 1985, Waldhauser 1997, Mizuno 2010]
- 7.9 (assay at); Coffea canephora [McCarthy 2007b]
- 8 (assay at); Coffea arabica [Uefuji 2003]
- 8.3 (assay at); Camellia sinensis [Koshiishi 2001]

Temperature optimum:
- 20 °C (assay at); Coffea arabica [Negishi 1985]
- 27 °C (assay at); Camellia sinensis, Coffea arabica, Coffea sp. [Koshiishi 2001, Uefuji 2003, Mizuno 2010]
- 30 °C (assay at); Coffea arabica [Waldhauser 1997]
- 37 °C (assay at); Coffea canephora [McCarthy 2007b]

pI:
- 4.7-5.2 (chromatofocusing); Coffea arabica [Waldhauser 1997]
- 5.36 (isoelectric focusing); Coffea arabica [Moisyadi 1998]

Crystal structure:
- purified recombinant wild-type and selenomethionine-labeled XMT, 23-28% PEG 3350, 0.2 M LiCl, 0.1 M Tris-HCl, pH 8.5-8.7, 2 mM DTT, 1 mM S-adenosyl-L-cysteine, and 1 mM xanthosine, 1-3 days, 20°C, X-ray diffraction structure determination and analysis at 2.8-3.0 A resolution; Coffea canephora [McCarthy 2007a]
- purified recombinant wild-type and selenomethionine-labeled XMT, 23-28% PEG 3350, 0.2 M LiCl, 0.1 M Tris-HCl, pH 8.5-8.7, 2 mM DTT, 2 mM S-adenosyl-L-cysteine, and 2 mM xanthosine, 1-3 days, 20°C, plate-like crystals, X-ray diffraction structure determination and analysis at 2.2 A resolution; Coffea canephora [McCarthy 2007b]
- using Linbro plates and the conventional hanging-drop technique, in the presence of the demethylated cofactor S-adenosyl-l-cysteine or xanthosine; Coffea canephora [McCarthy 2007c]

Cloning:
- DNA and amino acid sequence determination and analysis; Coffea arabica [Moisyadi 1998]
- expression analysis; Coffea canephora [Ogita 2004]
- expression in Escherichia coli; Coffea canephora [McCarthy 2007b]
- expression in Escherichia coli as His-tagged fusion protein; Coffea canephora [McCarthy 2007c]
- expression of His-tagged XMT1 in Escherichia coli strain BL21(DE3); Coffea canephora [McCarthy 2007a]
- expression of wild-type and mutant enzymes in Escherichia coli strain BL21 (DE3), sequence comparison of caffeine synthetic enzymes from coffee; Coffea sp. [Mizuno 2010]
- gene CaMTL3, cDNA library construction, DNA and amino acid sequence determination and analysis, sequence comparison with other species; Coffea arabica [Ogawa 2001]
- gene CtCS1 or CaXMT1 or CmXRS1, DNA sequence determination, phylogenetic tree, expression in Escherichia coli strain BL21(DE3); Coffea arabica [Mizuno 2003]
- gene XMT1, DNA and amino acid sequence determination and analysis, expression analysis; Coffea arabica [Ogita 2004]
- isozyme XMT1, DNA and amino acid sequence determination and analysis, phylogenetic analysis, expression of the GST-tagged enzyme in Escherichia coli Bl21(DE3); Coffea arabica [Uefuji 2003]
- isozyme XMT1, functional expression in transgenic Nicotiana tabacum plant leaves; Coffea arabica [Uefuji 2005]

Purification:
- native enzyme; Coffea arabica [Moisyadi 1998]
- native enzyme 9fold from young leaves by 3 steps of ion exchange chromatography, and gel filtration; Coffea arabica [Waldhauser 1997]
- native enzyme partially from young leaves by ammonium sulfate fractionation, gel filtration, and ultrafiltration; Coffea arabica [Negishi 1985]
- recombinant His-tagged XMT1 from Escherichia coli strain BL21(DE3) to homogeneity by nickel affinity chromatography, cleavage of the His-tag with tobacco etch virus, TEV, protease, followed by gel filtration; Coffea canephora [McCarthy 2007a]
- using the His-tagged affinity chromatography; Coffea canephora [McCarthy 2007c]

Application:
- agriculture (expression of the caffeine biosynthesis enzymes in transgenic crop plants amay protect against the crop damaging larvae of pests); Coffea arabica [Uefuji 2005]

Names used:
- 7-methylxanthine 3-N-methyltransferase; Camellia sinensis [Koshiishi 2001]
- 7-methylxanthine synthase; Coffea arabica [Mizuno 2003]
- 7-methylxanthosine synthase; Coffea canephora [McCarthy 2007c]
- 7-methylxanthosine synthase 1; Coffea arabica [Mizuno 2003, Ogawa 2001]
- 7-N-methyltransferase; Coffea arabica [Waldhauser 1997]
- 7NMT; Coffea arabica [Waldhauser 1997]
- CmXRS1; Coffea arabica, Coffea sp. [Mizuno 2003, Mizuno 2010]
- N-methyltransferase; Coffea arabica [Ogawa 2001]
- SAM:xanthosine 7-N-methyltransferase; Camellia sinensis [Koshiishi 2001]
- xanthosine methyltransferase; Coffea arabica, Coffea canephora [Mizuno 2003, Ogawa 2001, Ogita 2004, McCarthy 2007b]
- xanthosine-N7-methyltransferase; Coffea arabica [Moisyadi 1998]
- xanthosine:S-adenosyl-L-methionine methyltransferase; Coffea arabica [Mizuno 2003]
- XMT; Coffea arabica, Coffea canephora [Moisyadi 1998, McCarthy 2007b]
- XMT1; Coffea canephora, Coffea arabica [McCarthy 2007a, Ogawa 2001, Ogita 2004, Uefuji 2005, Uefuji 2003, McCarthy 2007c, Qian 2016]
- XRS1; Coffea canephora, Coffea arabica [Koshiro 2006]

Organism:
- var. conilon [Ogita 2004]

References:
[Koshiishi 2001] Koshiishi, C.; Kato, A.; Yama, S.; Crozier, A.; Ashihara, H. A new caffeine biosynthetic pathway in tea leaves: utilisation of adenosine released from the S-adenosyl-L-methionine cycle (2001), FEBS Lett., 499, 50-54.
[McCarthy 2007a] McCarthy, A.A.; Biget, L.; Lin, C.; Petiard, V.; Tanksley, S.D.; McCarthy, J.G. Cloning, expression, crystallization and preliminary x-ray analysis of the XMT and DXMT N-methyltransferases from Coffea canephora (robusta) (2007), Acta Crystallogr. Sect. F, F63, 304-307.
[Moisyadi 1998] Moisyadi, S.; Neupane, K.R.; Stiles, J.I. Cloning and characterization of a cDNA encoding xanthosine-N7-methyltransferase from coffee (Coffea arabica) (1998), Acta Hortic., 461, 367-377.
[Negishi 1985] Negishi, O.; Ozawa, T.; Imagawa, H. The role of xanthosine in the biosynthesis of caffeine in coffe plants (1985), Agric. Biol. Chem., 49, 2221-2222.
[Mizuno 2003] Mizuno, K.; Kato, M.; Irino, F.; Yoneyama, N.; Fujimura, T.; Ashihara, H. The first committed step reaction of caffeine biosynthesis: 7-methylxanthosine synthase is closely homologous to caffeine synthases in coffee (Coffea arabica L.) (2003), FEBS Lett., 547, 56-60.
[Ogawa 2001] Ogawa, M.; Herai, Y.; Koizumi, N.; Kusano, T.; Sano, H. 7-Methylxanthine methyltransferase of coffee plants. Gene isolation and enzymatic properties (2001), J. Biol. Chem., 276, 8213-8218.
[Waldhauser 1997] Waldhauser, S.S.M.; Gillies, F.M.; Crozier, A.; Baumann, T.W. Separation of the N-7 methyltransferase, the key enzyme in caffeine biosynthesis (1997), Phytochemistry, 45, 1407-1414.
[Ogita 2004] Ogita, S.; Uefuji, H.; Morimoto, M.; Sano, H. Application of RNAi to confirm theobromine as the major intermediate for caffeine biosynthesis in coffee plants with potential for construction of decaffeinated varieties (2004), Plant Mol. Biol., 54, 931-941.
[Uefuji 2005] Uefuji, H.; Tatsumi, Y.; Morimoto, M.; Kaothien-Nakayama, P.; Ogita, S.; Sano, H. Caffeine production in tobacco plants by simultaneous expression of three coffee N-methyltranferases and its potential as a pest repellant (2005), Plant Mol. Biol., 59, 221-227.
[Uefuji 2003] Uefuji, H.; Ogita, S.; Yamaguchi, Y.; Koizumi, N.; Sano, H. Molecular cloning and functional characterization of three distinct N-methyltransferases involved in the caffeine biosynthetic pathway in coffee plants (2003), Plant Physiol., 132, 372-380.
[McCarthy 2007b] McCarthy, A.A.; McCarthy, J.G. The structure of two N-methyltransferases from the caffeine biosynthetic pathway (2007), Plant Physiol., 144, 879-889.
[Koshiro 2006] Koshiro, Y.; Zheng, X.Q.; Wang, M.L.; Nagai, C.; Ashihara, H. Changes in content and biosynthetic activity of caffeine and trigonelline during growth and ripening of Coffea arabica and Coffea canephora fruits (2006), Plant Sci., 171, 242-250.
[McCarthy 2007c] McCarthy, A.A.; Biget, L.; Lin, C.; Petiard, V.; Tanksley, S.D.; McCarthy, J.G. Cloning, expression, crystallization and preliminary X-ray analysis of the XMT and DXMT N-methyltransferases from Coffea canephora (robusta) (2007), Acta Crystallogr. Sect. F, 63, 304-307.
[Kodama 2008] Kodama, Y.; Shinya, T.; Sano, H. Dimerization of N-methyltransferases involved in caffeine biosynthesis (2008), Biochimie, 90, 547-551.
[Deng 2008] Deng, W.; Li, Y.; Ogita, S.; Ashihara, H. Fine control of caffeine biosynthesis in tissue cultures of Camellia sinensis (2008), Phytochem. Lett., 1, 195-198.
[Mizuno 2010] Mizuno, K.; Kurosawa, S.; Yoshizawa, Y.; Kato, M. Essential region for 3-N methylation in N-methyltransferases involved in caffeine biosynthesis (2010), Z. Naturforsch. C, 65c, 257-265.
[Qian 2016] Qian, P.; Guo, H.B.; Yue, Y.; Wang, L.; Yang, X.; Guo, H. Understanding the catalytic mechanism of xanthosine methyltransferase in caffeine biosynthesis from QM/MM molecular dynamics and free energy simulations (2016), J. Chem. Inf. Model., 56, 1755-1761 .
[Kumar 2015] Kumar, A.; Giridhar, P. Salicylic acid and methyljasmonate restore the transcription of caffeine biosynthetic N-methyltransferases from a transcription inhibition noticed during late endosperm maturation in coffee (2015), Plant Gene, 4, 38-44 .